MNXR166563: ferric-chelate reductase [NAD(P)H]

Reaction: 2 a Fe(III)-siderophore (MNXM1090299) + NADPH (MNXM738702) = 2 a Fe(II)-siderophore (MNXM1090300) + NADP(+) (MNXM5)
Not balanced or not checked.
Compounds:
- a Fe(III)-siderophore (MNXM1090299; rheaG:11342)
- NADPH (MNXM738702; chebi:57783), C21H26N7O17P3, charge -4, SMILES NC(=O)C1=CN([C@@H]2O[C@H](COP(=O)([O-])OP(=O)([O-])OC[C@H]3O[C@@H](N4C=NC5=C4N=CN=C5N)[C@H](OP(=O)([O-])[O-])[C@@H]3O)[C@@H](O)[C@H]2O)C=CC1
- a Fe(II)-siderophore (MNXM1090300; rheaG:11344)
- NADP(+) (MNXM5; chebi:58349), C21H25N7O17P3, charge -3, SMILES NC(=O)C1=CC=C[N+]([C@@H]2O[C@H](COP(=O)([O-])OP(=O)([O-])OC[C@H]3O[C@@H](N4C=NC5=C4N=CN=C5N)[C@H](OP(=O)([O-])[O-])[C@@H]3O)[C@@H](O)[C@H]2O)=C1
EC numbers: 1.16.1.10 (ferric-chelate reductase [NAD(P)H]); 1.16.1.9 (ferric-chelate reductase (NADPH))

The same reaction in each source database:
- Rhea 28795: 2 a Fe(II)-siderophore + NADP(+) + H(+) = 2 a Fe(III)-siderophore + NADPH
